Subunit: MYOM1
Organism: Homo sapiens

Complexes listed under this subunit:
MYOM1 homodimer complex: MYOM1 x2 [CORUM, PDB; PMID 15571722; PDB:5fm4, PDB:2r15, PDB:2y25, PDB:6zva, PDB:5fm8]